Organism: Haemophilus influenzae (strain PittEE)

Sub-pathway: D-glyceraldehyde 3-phosphate and acetaldehyde from 2-deoxy-alpha-D-ribose 1-phosphate
Step 2 of 2: Deoxyribose-phosphate aldolase, gene deoC (CGSHiEE_06470), UniProt A5UCY8, EC 4.1.2.4
  2-deoxy-D-ribose 5-phosphate = D-glyceraldehyde 3-phosphate + acetaldehyde [RHEA:12821]
  Location: Cytoplasm
  Function: Catalyzes a reversible aldol reaction between acetaldehyde and D-glyceraldehyde 3-phosphate to generate 2-deoxy-D-ribose 5-phosphate.
  Evidence for the pathway: by sequence model

Pathway: 2-deoxy-D-ribose 1-phosphate degradation (carbohydrate degradation) in Haemophilus influenzae (strain PittEE).
